OptFlux repository model iCyj826: beta-pyrazole-1-ylalanine biosynthesis
Organism: an organism that the file does not name
1 reaction and 1 gene.
The model file names no subsystems; reactions are grouped by the subsystem or pathway that their identifiers have in BiGG, VMH, KEGG or MetaCyc, so a group may be only a fragment of its pathway.

- O-Acetyl-L-serine + Pyrazole ⇌ H+ + Acetate + beta-Pyrazol-1-ylalanine in the cytosol. O3-acetyl-L-serine:pyrazole 1-(2-amino-2-carboxyethyl)transferase (EC 2.5.1.51), encoded by Cyan7822_2876.